Reaction: H2O + N-tert-Butoxycarbonyl-L-alanine p-nitrophenyl ester <-> N-tert-Butoxycarbonyl-L-alanine + Nitrophenol (SABIO-RK)

Homo sapiens: leukocyte elastase (EC 3.4.21.37), ELANE (P08246). Source: Purification and preliminary characterization of human leukocyte elastase (PMID 1155952).
  N-tert-Butoxycarbonyl-L-alanine p-nitrophenyl ester + H2O => N-tert-Butoxycarbonyl-L-alanine + Nitrophenol; tissue leukocyte; pH 8.3, 25 °C; Vmax 6.5e-07 M s^-1, Km(N-tert-Butoxycarbonyl-L-alanine p-nitrophenyl ester) 0.00036 M